A compound

Properties
- Formula: C21H30N4O2
- Exact mass: 370.2369
- Mol weight: 370.49

Classification
- Narcotics and psychotropics in Japan [br08308.html] > Narcotics by Cabinet Order Article 1 (163 substances)

This compound is ADB-CHMINACA.
KEGG compound C22698
Also called: N-[(2S)-1-Amino-3,3-dimethyl-1-oxobutan-2-yl]-1-cyclohexylmethyl-1H-indazole-3-carboxamide

Cross-references
- CAS: 1185887-13-1
- PubChem: 497620053
